Cdc42 (MGI:MGI:106211)
GO-CAM causal activity model. Organism: Mus musculus.

Annotated activities:
- Cdc42 has GTP binding [sequence orthology: PMID 23620790]
- Cdc42 has GTPase activity [genetic interaction: PMID 18838382]
- PR:000045348 has Rho GDP-dissociation inhibitor binding [direct assay: PMID 23358418]
- Cdc42 acts causally upstream of or within filopodium assembly [direct assay: PMID 10699171]
- Cdc42 acts causally upstream of or within nuclear migration [mutant phenotype: PMID 16892058]
- Cdc42 acts causally upstream of or within adherens junction organization (occurs in neurecto-epithelial cell) [mutant phenotype: PMID 16892058]
- Cdc42 acts causally upstream of or within positive regulation of phosphatidylinositol 3-kinase/protein kinase B signal transduction [mutant phenotype: PMID 15728722]
- Cdc42 acts causally upstream of or within intracellular protein localization (primary input Apc) [mutant phenotype: PMID 16621792]
- Cdc42 acts causally upstream of or within nucleus localization [mutant phenotype: PMID 16892058]
- Cdc42 acts causally upstream of or within Rho protein signal transduction [author statement supported by traceable reference: PMID 10490598]
- Cdc42 acts causally upstream of or within dendritic cell migration [genetic interaction: PMID 22461490]
- Cdc42 acts causally upstream of or within regulation of protein binding [direct assay: PMID 19244314]
- Cdc42 acts causally upstream of or within cellular response to type II interferon [direct assay: PMID 19144319]
- Cdc42 acts causally upstream of or within regulation of mitotic nuclear division [mutant phenotype: PMID 16892058]
- Cdc42 acts causally upstream of or within neuron fate determination (results in determination of neuron) [mutant phenotype: PMID 16892058]
- Cdc42 acts causally upstream of or within endocytosis (occurs in brain microvascular endothelial cell) [mutant phenotype: PMID 24792215]
- Cdc42 acts causally upstream of or within heart contraction [genetic interaction: PMID 21690310]
- Cdc42 acts causally upstream of or within establishment or maintenance of apical/basal cell polarity (occurs in neurecto-epithelial cell) [mutant phenotype: PMID 16892058]
- Cdc42 acts causally upstream of or within cardiac conduction system development [genetic interaction: PMID 21690310]
- Cdc42 acts causally upstream of or within positive regulation of MAPK cascade [direct assay: PMID 19244314]
- PR:000045347 has not Rho GDP-dissociation inhibitor binding [direct assay: PMID 23358418]
- Cdc42 has protein binding; input Iqgap1 [physical interaction: PMID 18604197]
- Cdc42 has protein binding; input Dock9 [physical interaction: PMID 15710388]
- Cdc42 has protein binding; input Tnk2 [physical interaction: PMID 16052498]
- Cdc42 has protein binding [physical interaction: PMID 18838382, PMID 24076653]
- Cdc42 has protein binding; input Ccpg1 [physical interaction: PMID 17000758]
- Cdc42 has protein binding; input Pak1 [physical interaction: PMID 15996550]
- Cdc42 has protein binding; input Arhgef7 [physical interaction: PMID 21828338]
- Cdc42 has protein binding; input Cdc42ep5 [physical interaction: PMID 11035016]
- Cdc42 has protein binding; input Dock10 [physical interaction: PMID 15710388]
- Cdc42 has protein binding; input Mcf2 [physical interaction: PMID 8464478]
- Cdc42 has protein binding; input Cav1 [physical interaction: PMID 21828338]
- Cdc42 has protein binding; input Iqgap3 [physical interaction: PMID 18604197]
- Cdc42 has protein binding; input Arhgap33 [physical interaction: PMID 12773384]
- Cdc42 has protein binding; input Dock11 [physical interaction: PMID 15710388]
Other statements:
- Cdc42 (located in apical part of cell (part of neuron)) [direct assay: PMID 16892058]
- Cdc42 (located in cell periphery (part of trophoblast cell)) [direct assay: PMID 19796622]
- Cdc42 (located in cell projection) [direct assay: PMID 15728722]
- Cdc42 (located in cell-cell junction) [direct assay: PMID 23793062]
- Cdc42 (located in cytoplasm (part of keratinocyte)) [direct assay: PMID 15775979]
- Cdc42 (located in cytoplasm (part of trophoblast cell)) [direct assay: PMID 19796622]
- Cdc42 (located in cytosol) [direct assay: PMID 21828338]
- Cdc42 (located in leading edge membrane) [direct assay: PMID 22461490]
- Cdc42 (located in phagocytic vesicle) [direct assay: PMID 19144319]
- Cdc42 (located in plasma membrane) [direct assay: PMID 25217619]
- Cdc42 (located in storage vacuole) [direct assay: PMID 21828338]
- PR:000045347 (located in plasma membrane) [direct assay: PMID 23358418]
- PR:000045348 (located in cytoplasm) [direct assay: PMID 23358418]